SLC12A5
Type: protein
Organism: Homo sapiens
Identifier: Q9H2X9
Protein name: Solute carrier family 12 member 5

Targets:
- SLC12A5 down-regulates the activity of chloride (small molecule) by relocalization. PMID 26951057
- SLC12A5 down-regulates the quantity of chloride (small molecule) by relocalization. PMID 21613606